Candidate Homo sapiens genes, from OCR of the figure and alias matching: MAMLD1, BRD4, MED1, NONO, LATS1, SNHG9, LATS2, MST1, DDR1, NF2, IRF3, TBK1, MAVS, EP300

Caption: Pathogenesis and therapeutic resistance mediated by the phase separation of the Hippo pathway. a YAP-MAMLD1 and C11ORF95-YAP fusion proteins in neural stem cells undergo phase separation with various transcription factors, including chromatin remodeling factors. This sequestration from the PRC2 complex promotes ependymoma development by disrupting normal transcriptional regulation. b The paraspeckle protein NONO promotes the phase separation of TAZ, activating TAZ-driven oncogenic transcriptional programming in glioma cells. c Elevated expression of the lncRNA SNHG9 in triple-negative breast cancers recruits LATS and PA to form phase-separated condensates. d In the early stages of liver cancer, downregulation of the G6PC gene leads to glycogen accumulation. This accumulation forms a phase separation with MST1 and Laforin, activating the Hippo pathway and promoting tumor initiation. e In arterial stiffness, LATS1/2 interacts with DDR1 to form condensates. This interaction prevents YAP phosphorylation, allowing unphosphorylated YAP to translocate to the nucleus and associate with TEAD, leading to the activation of target gene expression. f Mutations in the FERM domain of NF2 lead to condensate formation with IRF3 and TBK1, inhibiting MAVS/STING signaling. This inhibition results in IRF3 phosphorylation, which induces an antitumor immune response. g In cancer cells undergoing anti-PD-1 therapy, elevated YAP expression results in the formation of condensates with transcriptional cofactors TEAD, RNA polymerase, and EP300. These condensates drive the expression of target genes such as Myc and CD155, contributing to resistance against anti-PD-1 therapy
Paper: Emerging regulatory mechanisms and functions of biomolecular condensates: implications for therapeutic targets. Soyoung Jeon, et al. Signal Transduct Target Ther. 2025;10(NA). PMC11701242, F4
Pathway figure: Pathogenesis and therapeutic resistance mediated by the phase separation of the Hippo pathway
